SynGO synapse annotation of Syn1
Organism: Rattus norvegicus
Type: Gene Ontology causal activity model
Rationale: In this study, Huttner et al. isolated synaptic vesicles (SVs) from rat brain to virtual homogeneity (Fig. 6). Using an antibody specific for synapsin 1, a high enrichment of the protein in the purified SV fraction was observed (Figs. 3, 4). The interaction between synapsin and synaptic vesicles was abolished when the ionic strength of the medium was increased, suggesting an electrostatic component in the membrane association (Fig. 9). Also, they showed that phosphorylation of synapsin at the domain involved in the binding to synaptic vesicles decreases the binding between synapsin I and synaptic vesicles (Figs. 11-13). 5/2/2018 Pim - Synapsin 1 has a region that binds phospholipids with a preference for negatively charged species. For this reason the 'extrinsic component ...' variant was selected.. Experimental description: Seven rats were killed by cervical dislocation followed by decapitation. The brains were removed from the skull and placed into an ice-cold "buffered sucrose" (320 mM sucrose/4 mM HEPES-NaOH buffer, pH 7.3). From this point on, the material was kept at 4°C throughout the preparation.

Annotated activities:
1. activity of Syn1 [PMID 6404912]
   occurs in: extrinsic component of synaptic vesicle membrane (part of brain) [PMID 6404912]

Gene products: Syn1